microRNA: hsa-miR-26b-3p
Species: Homo sapiens
Database: DIANA-TarBase

Experimentally supported targets (111):
MAPK1IP1L, KPNB1, DEPDC1, CLPS, UBE2D1, JAZF1, ACTR2, PTPRM, SNX19, MAP1LC3B2, CPSF7, HERC1, GNAS, NDEL1, GNPTAB, TEAD1, JKAMP, EIF5, HSP90AB1, CTDSPL2, GORASP1, RNF213, ZNF600, HIPK1, USP7,
PIP5K1B, TRIM33, RLIM, POLN, ASXL3, SGPP2, TAF7, NAA15, RREB1, STX6, UBA2, CCDC50, SF3B1, PUM1, ERC1, CEP112, CCSAP, COPB2, FEM1B, DPP6, RRP12, MPO, ABHD17C, HSPA8, DAZAP2,
EIF5B, NFIC, C2CD5, PRNP, RBM5, GOLGA4, SERPINB6, C6orf47, MRPL34, CREB1, DNAJC21, RBMS2, COL1A1, S100A14, MAFF, TET3, TRAF5, COBLL1, KAT6B, PYGO1, PHLDB2, SPEN, CEP350, ARL6IP1, DNAJC2,
ZDHHC23, PROX1, MORC4, TAOK1, GSPT1, DDX18, PSMA4, CCNY, HOOK1, ZNF460, IRS2, PCLO, GLO1, SPOPL, PPM1A, SOCS5, ARHGDIB, KHNYN, FNBP4, RC3H1, PAN3, LUZP1, NSMAF, NRBP1, SYAP1,
MIDEAS, ASH1L, ADAM22, ARNT2, BPNT2, AGBL5, ZNF699, PARP14, GSDMB, SPAG9, RELCH
